Category: Aqueous humor
Organism: Homo sapiens
Source: Vesiclepedia, tissue

Members (8):
ANXA1, ANXA2, ANXA5, EMILIN1, FLOT1, GAPDH, MYOC, PPIB